Organism: Mus musculus

Ligands in cell-cell communication lists:
1. Agt (Angiotensinogen): listed by LIANA mouse consensus, NicheNet v1; predicted
2. Apln (Apelin): listed by LIANA mouse consensus, NicheNet v1; predicted
3. Calm2 (Calmodulin-2): listed by Cain 2020, CellTalkDB; PMID 10488094
4. Calm3 (Calmodulin-3): listed by Cain 2020, CellTalkDB; PMID 10488094
5. Ccl20 (C-C motif chemokine 20): listed by LIANA mouse consensus, NicheNet v1; predicted
6. Ccl25 (C-C motif chemokine 25): listed by LIANA mouse consensus, NicheNet v1; predicted
7. Ccl28 (C-C motif chemokine 28): listed by LIANA mouse consensus, NicheNet v1; predicted
8. Ccl5 (C-C motif chemokine 5): listed by LIANA mouse consensus, NicheNet v1; predicted
9. Cort (Cortistatin): listed by LIANA mouse consensus, NicheNet v1; predicted
10. Cxcl1 (Growth-regulated alpha protein): listed by LIANA mouse consensus, NicheNet v1; predicted
11. Cxcl10 (C-X-C motif chemokine 10): listed by LIANA mouse consensus, NicheNet v1; predicted
12. Cxcl12 (Stromal cell-derived factor 1): listed by LIANA mouse consensus, NicheNet v1; predicted
13. Cxcl13 (C-X-C motif chemokine 13): listed by LIANA mouse consensus, NicheNet v1; predicted
14. Cxcl16 (C-X-C motif chemokine 16): listed by LIANA mouse consensus, NicheNet v1; predicted
15. Cxcl2 (C-X-C motif chemokine 2): listed by LIANA mouse consensus, NicheNet v1; predicted
16. Cxcl5 (C-X-C motif chemokine 5): listed by LIANA mouse consensus, NicheNet v1; predicted
17. Gal (Galanin peptides): listed by LIANA mouse consensus, NicheNet v1; predicted
18. Gm13306: listed by LIANA mouse consensus, NicheNet v1; predicted
19. Hc: listed by LIANA mouse consensus, NicheNet v1; predicted
20. Insl5 (Insulin-like peptide INSL5): listed by LIANA mouse consensus, NicheNet v1; predicted
21. Npy (Pro-neuropeptide Y): listed by LIANA mouse consensus, NicheNet v1; predicted
22. Pdyn (Proenkephalin-B): listed by LIANA mouse consensus, NicheNet v1; predicted
23. Penk (Proenkephalin-A): listed by LIANA mouse consensus, NicheNet v1; predicted
24. Pf4 (Platelet factor 4): listed by LIANA mouse consensus, NicheNet v1; predicted
25. Pmch (Pro-MCH): listed by LIANA mouse consensus, NicheNet v1; predicted
26. Pnoc (Prepronociceptin): listed by LIANA mouse consensus, NicheNet v1; predicted
27. Pomc (Pro-opiomelanocortin): listed by LIANA mouse consensus, NicheNet v1; predicted
28. Ppy (Pancreatic polypeptide prohormone): listed by LIANA mouse consensus, NicheNet v1; predicted
29. Pyy (Peptide YY): listed by LIANA mouse consensus, NicheNet v1; predicted
30. Rln3 (Relaxin-3): listed by LIANA mouse consensus, NicheNet v1; predicted
31. Saa1 (Serum amyloid A-1 protein): listed by LIANA mouse consensus, NicheNet v1; predicted
32. Sst (Somatostatin): listed by LIANA mouse consensus, NicheNet v1; predicted
33. Anxa1 (Annexin A1): listed by LIANA mouse consensus
34. App (Amyloid-beta precursor protein): listed by LIANA mouse consensus
35. C3 (Complement C3): listed by LIANA mouse consensus
36. Calm1 (Calmodulin-1): listed by Cain 2020
37. Ccl19 (C-C motif chemokine 19): listed by NicheNet v1; predicted
38. Ccl21a (C-C motif chemokine 21a): listed by NicheNet v1; predicted
39. Ccl21b (C-C motif chemokine 21b): listed by LIANA mouse consensus
40. Ccl27b: listed by LIANA mouse consensus
41. Cxcl11 (C-X-C motif chemokine 11): listed by NicheNet v1; predicted
42. Cxcl9 (C-X-C motif chemokine 9): listed by NicheNet v1; predicted
43. Glu (made or released through Gls+Slc17a6+Slc17a7+Slc17a8): listed by NeuronChatDB; Neurotransmitter
44. Gm2023: listed by LIANA mouse consensus
45. Gm2506: listed by LIANA mouse consensus
46. Hebp1 (Heme-binding protein 1): listed by LIANA mouse consensus
47. Kng1 (Kininogen-1): listed by LIANA mouse consensus
48. Kng2: listed by LIANA mouse consensus
49. L-Glutamic acid: listed by MEBOCOST; metabolite receptor; PMID 22138407
50. LOC100861978: listed by LIANA mouse consensus
51. Nms (Neuromedin-S): listed by LIANA mouse consensus
52. Nmu (Neuromedin-U): listed by LIANA mouse consensus
53. Npb (Neuropeptide B): listed by LIANA mouse consensus
54. Npw: listed by LIANA mouse consensus
55. Phosphoserine: listed by MEBOCOST; metabolite receptor
56. Ppbp: listed by NicheNet v1; predicted
57. Saa2 (Serum amyloid A-2 protein): listed by LIANA mouse consensus
58. Slc17a6+Gls: listed by CellChatDB v2; Glutamate signalling; non-protein signaling; PMID 24155668, 14612154
59. Slc17a6+Gls2: listed by CellChatDB v2; Glutamate signalling; non-protein signaling; PMID 24155668, 14612154
60. Slc17a7+Gls: listed by CellChatDB v2; Glutamate signalling; non-protein signaling; PMID 24155668, 14612154
61. Slc17a7+Gls2: listed by CellChatDB v2; Glutamate signalling; non-protein signaling; PMID 24155668, 14612154
62. Slc17a8+Gls: listed by CellChatDB v2; Glutamate signalling; non-protein signaling; PMID 24155668, 14612154
63. Slc17a8+Gls2: listed by CellChatDB v2; Glutamate signalling; non-protein signaling; PMID 24155668, 14612154
64. Slc1a1+Gls: listed by CellChatDB v2; Glutamate signalling; non-protein signaling; PMID 24155668, 14612154
65. Slc1a1+Gls2: listed by CellChatDB v2; Glutamate signalling; non-protein signaling; PMID 24155668, 14612154
66. Slc1a2+Gls: listed by CellChatDB v2; Glutamate signalling; non-protein signaling; PMID 24155668, 14612154
67. Slc1a2+Gls2: listed by CellChatDB v2; Glutamate signalling; non-protein signaling; PMID 24155668, 14612154
68. Slc1a3+Gls: listed by CellChatDB v2; Glutamate signalling; non-protein signaling; PMID 24155668, 14612154
69. Slc1a3+Gls2: listed by CellChatDB v2; Glutamate signalling; non-protein signaling; PMID 24155668, 14612154
70. Slc1a6+Gls: listed by CellChatDB v2; Glutamate signalling; non-protein signaling; PMID 24155668, 14612154
71. Slc1a6+Gls2: listed by CellChatDB v2; Glutamate signalling; non-protein signaling; PMID 24155668, 14612154
72. Slc1a7+Gls: listed by CellChatDB v2; Glutamate signalling; non-protein signaling; PMID 24155668, 14612154
73. Slc1a7+Gls2: listed by CellChatDB v2; Glutamate signalling; non-protein signaling; PMID 24155668, 14612154

Receptor: Grm7
Protein name: Metabotropic glutamate receptor 7